social behavior enabled by setd5 (D.rerio)
GO-CAM causal activity model. Organism: Danio rerio.
Gene products: setd5

Activities:
1. activity of setd5 [PMID 36613611]
   part of: developmental growth [PMID 36613611]

2. activity of setd5 [PMID 36613611]
   part of: social behavior [PMID 36613611]